Organism: Bacillus pumilus (strain SAFR-032)

Sub-pathway: S-adenosyl-L-methionine from L-methionine
Step 1 of 1: S-adenosylmethionine synthase, gene metK (BPUM_2686), UniProt A8FGH7, EC 2.5.1.6
  L-methionine + ATP + H2O = S-adenosyl-L-methionine + phosphate + diphosphate [RHEA:21080]
  Cofactors: Mg(2+), K(+)
  Location: Cytoplasm
  Evidence for the pathway: by sequence model

Pathway: S-adenosyl-L-methionine biosynthesis (amino-acid biosynthesis) in Bacillus pumilus (strain SAFR-032).
